6alpha-hydroxycastasterone + reduced [NADPH--hemoprotein reductase] + O2 = castasterone + oxidized [NADPH--hemoprotein reductase] + 2 H2O + H(+)
Rhea reaction RHEA:69879

Left side:
- 6alpha-hydroxycastasterone [6α-hydroxycastasterone]: CHEBI:20760; formula C28H50O5, charge 0; SMILES CC(C)[C@H](C)[C@@H](O)[C@H](O)[C@@H](C)[C@H]1CC[C@H]2[C@@H]3C[C@H](O)[C@H]4C[C@H](O)[C@H](O)C[C@]4(C)[C@H]3CC[C@]12C
- reduced [NADPH--hemoprotein reductase]: GENERIC:11964; reactive part FMNH2 (CHEBI:57618)
- O2 [dioxygen]: CHEBI:15379; formula O2, charge 0; SMILES O=O
Right side:
- castasterone: CHEBI:23051; formula C28H48O5, charge 0; SMILES CC(C)[C@H](C)[C@@H](O)[C@H](O)[C@@H](C)[C@H]1CC[C@H]2[C@@H]3CC(=O)[C@H]4C[C@H](O)[C@H](O)C[C@]4(C)[C@H]3CC[C@]12C
- oxidized [NADPH--hemoprotein reductase]: GENERIC:11965; reactive part FMN (CHEBI:58210)
- H(+) [hydron]: CHEBI:15378; formula H, charge 1; SMILES [H+]
- 2 x H2O [water]: CHEBI:15377; formula H2O, charge 0; SMILES O
Reaction SMILES (left to right): [H][C@@]12C[C@H](O)[C@@]3([H])C[C@H](O)[C@H](O)C[C@]3(C)[C@@]1([H])CC[C@@]1(C)[C@@]2([H])CC[C@]1([H])[C@H](C)[C@@H](O)[C@H](O)[C@@H](C)C(C)C.CC1=C(C)C=C2C(=C1)NC1=C(NC(=O)NC1=O)N2C[C@H](O)[C@H](O)[C@H](O)COP(=O)([O-])[O-].O=O>>[H][C@@]12CC(=O)[C@@]3([H])C[C@H](O)[C@H](O)C[C@]3(C)[C@@]1([H])CC[C@@]1(C)[C@@]2([H])CC[C@]1([H])[C@H](C)[C@@H](O)[C@H](O)[C@@H](C)C(C)C.CC1=C(C)C=C2C(=C1)/N=C1/C(=O)[N-]C(=O)N=C1N2C[C@H](O)[C@H](O)[C@H](O)COP(=O)([O-])[O-].[H]O[H].[H]O[H].[H+]
Status: approved, chemically balanced.
Cross-references: MetaCyc RXN-779; KEGG R07451
Comment: RHEA:69879 part of RHEA:70031

Enzymes curated in Swiss-Prot (5 proteins, 3 organisms):
- Arabidopsis thaliana (Mouse-ear cress): CYP85A2, Cytochrome P450 85A2 (Q940V4; physiological direction left-to-right; experimental; PMID:11402205); CYP85A1, Cytochrome P450 85A1 (Q9FMA5; physiological direction left-to-right; experimental; PMID:11402205)
- Brachypodium distachyon (Purple false brome) (Trachynia distachya): CYP85A1, Cytochrome P450 85A1 (I1GQE7; physiological direction left-to-right; experimental; PMID:32146811)
- Solanum lycopersicum (Tomato) (Lycopersicon esculentum): CYP85A1, Cytochrome P450 85A1 (Q43147; physiological direction left-to-right; experimental; PMID:15710611); CYP85A3, Cytochrome P450 85A3 (Q50LE0; physiological direction left-to-right; experimental; PMID:15710611)

Literature: PMID:11402205, PMID:15710611, PMID:16024588, PMID:9990098
